Reaction: vellosimine + H(+) + NADPH = NADP(+) + 10-deoxysarpagine
Mass and charge balanced.
Compounds:
- vellosimine (MNXM1371243; metacycM:VELLOSIMINE), C19H20N2O, charge 0, SMILES C/C=C1/CN2C3CC4=C(NC5=CC=CC=C54)[C@@H]2C[C@H]1[C@H]3C=O
- H(+) (MNXM1; mnx:PROTON), H, charge 1, SMILES [H+]
- NADPH (MNXM738702; chebi:57783), C21H26N7O17P3, charge -4, SMILES NC(=O)C1=CN([C@@H]2O[C@H](COP(=O)([O-])OP(=O)([O-])OC[C@H]3O[C@@H](N4C=NC5=C4N=CN=C5N)[C@H](OP(=O)([O-])[O-])[C@@H]3O)[C@@H](O)[C@H]2O)C=CC1
- NADP(+) (MNXM5; chebi:58349), C21H25N7O17P3, charge -3, SMILES NC(=O)C1=CC=C[N+]([C@@H]2O[C@H](COP(=O)([O-])OP(=O)([O-])OC[C@H]3O[C@@H](N4C=NC5=C4N=CN=C5N)[C@H](OP(=O)([O-])[O-])[C@@H]3O)[C@@H](O)[C@H]2O)=C1
- 10-deoxysarpagine (MNXM732383; chebi:16060), C19H22N2O, charge 0, SMILES C/C=C1/CN2C3CC4=C(NC5=CC=CC=C54)[C@@H]2C[C@@H]1[C@H]3CO

The same reaction in each source database:
- MetaCyc: 10-deoxysarpagine + NADP+ <= vellosimine + NADPH + H+

Names: vellosimine dehydrogenase
EC numbers: 1.1.1.273 (vellosimine dehydrogenase)
Source identifiers: MetaCyc 1.1.1.273-RXN
MetaNetX MNXR149362
